TICAM1: innate immunity interactions
Curated in InnateDB. Organism: Homo sapiens.

Complex of 3 interactors (physical association). anti bait coimmunoprecipitation, epithelial cell, lung cancer cell line, PMID 22421964
Complex of 3 interactors (physical association). anti tag coimmunoprecipitation, epithelial cell, embryonic kidney cell line, PMID 21903422
Complex of 5 interactors (physical association). anti bait coimmunoprecipitation, epithelial cell, lung cancer cell line, PMID 22421964
Complex of 8 interactors (physical association). anti bait coimmunoprecipitation, epithelial cell, lung cancer cell line, PMID 22421964
IKBKE physically interacts with TICAM1 (physical interaction). anti tag coimmunoprecipitation, kidney cell line, PMID 14739303; anti tag coimmunoprecipitation, kidney cell line, PMID 16281057
IRF7 physically interacts with TICAM1 (physical interaction). anti tag coimmunoprecipitation, kidney cell line, PMID 14739303
RIPK1 interacts with TICAM1 (physical association). anti tag coimmunoprecipitation, kidney cell line, PMID 18450748; anti bait coimmunoprecipitation, kidney cell line, PMID 19734906; anti tag coimmunoprecipitation, epithelial cell, embryonic kidney cell line, PMID 20200155; affinity chromatography technology, PMID 15064760; affinity chromatography technology, PMID 19734906
TICAM1 interacts with Becn1 (physical association). anti tag coimmunoprecipitation, macrophage, ascites, PMID 18772134
TICAM1 interacts with PIAS4 (physical association). coimmunoprecipitation, PMID 15251447; anti tag coimmunoprecipitation, kidney cell line, PMID 15251447; affinity chromatography technology, PMID 15251447
TICAM1 interacts with TBK1 (physical association). anti tag coimmunoprecipitation, kidney cell line, PMID 19416887; coimmunoprecipitation, monocyte, peripheral blood mononuclear cell, PMID 19656901; anti tag coimmunoprecipitation, epithelial cell, embryonic kidney cell line, PMID 20200155; coimmunoprecipitation, epithelial cell, embryonic kidney cell line, PMID 20418377; affinity chromatography technology, PMID 21903422; affinity chromatography technology, PMID 14530355; affinity chromatography technology, PMID 19656901
TICAM1 interacts with TLR4 (physical association). coimmunoprecipitation, monocyte, peripheral blood mononuclear cell, PMID 19656901; affinity chromatography technology, PMID 19656901
TICAM1 interacts with TLR5 (physical association). anti tag coimmunoprecipitation, epithelial cell, colon, PMID 20855887
TICAM1 interacts with TMED7 (physical association). anti tag coimmunoprecipitation, epithelial cell, embryonic kidney cell line, PMID 19412184
TICAM1 interacts with TMEM173 (physical association). pull down, epithelial cell, embryonic kidney cell line, PMID 27631700
TICAM1 interacts with TRAF1 (physical association). two hybrid, PMID 19795416; affinity chromatography technology, PMID 16323247; affinity chromatography technology, PMID 14982987
TICAM1 interacts with TRAF2 (physical association). two hybrid, PMID 19795416; anti tag coimmunoprecipitation, epithelial cell, embryonic kidney cell line, PMID 20418377; anti tag coimmunoprecipitation, epithelial cell, embryonic kidney cell line, PMID 20047764; affinity chromatography technology, PMID 20047764; affinity chromatography technology, PMID 14982987
TICAM1 interacts with TRAF6 (physical association). two hybrid, PMID 19795416; anti tag coimmunoprecipitation, epithelial cell, embryonic kidney cell line, PMID 20047764; affinity chromatography technology, PMID 20047764; affinity chromatography technology, PMID 15474016; affinity chromatography technology, PMID 14530355; affinity chromatography technology, PMID 14982987
TICAM1 interacts with TRIM56 (physical association). anti tag coimmunoprecipitation, epithelial cell, cervical cancer cell line, PMID 22948160; affinity chromatography technology, PMID 22948160
TICAM1 interacts with ZMYND11 (physical association). two hybrid, PMID 19795416; anti tag coimmunoprecipitation, epithelial cell, embryonic kidney cell line, PMID 19795416
TICAM1 physically associates with TICAM1 (physical association). two hybrid, PMID 18450748; anti tag coimmunoprecipitation, kidney cell line, PMID 18450748; anti tag coimmunoprecipitation, epithelial cell, embryonic kidney cell line, PMID 20200155; coimmunoprecipitation, epithelial cell, embryonic kidney cell line, PMID 20200155; anti tag coimmunoprecipitation, epithelial cell, embryonic kidney cell line, PMID 20418377; two hybrid, PMID 24255114; affinity chromatography technology, PMID 24577058
TICAM1 physically associates with TICAM1 (physical association; TICAM1 as self, TICAM1 as self). two hybrid, PMID 18450748; anti tag coimmunoprecipitation, kidney cell line, PMID 18450748; anti tag coimmunoprecipitation, epithelial cell, embryonic kidney cell line, PMID 20200155; coimmunoprecipitation, epithelial cell, embryonic kidney cell line, PMID 20200155; anti tag coimmunoprecipitation, epithelial cell, embryonic kidney cell line, PMID 20418377; two hybrid, PMID 24255114; affinity chromatography technology, PMID 24577058
TICAM1 physically interacts with AZI2 (physical interaction). anti tag coimmunoprecipitation, kidney cell line, PMID 15611223; fluorescent resonance energy transfer, epithelial cell, cervical cancer cell line, PMID 17982077; coimmunoprecipitation, epithelial cell, cervical cancer cell line, PMID 15611223
TICAM1 physically interacts with IKBKB (physical interaction). anti tag coimmunoprecipitation, kidney cell line, PMID 14739303
TICAM1 physically interacts with IRF3 (physical interaction). anti tag coimmunoprecipitation, kidney cell line, PMID 12471095; anti tag coimmunoprecipitation, kidney cell line, PMID 16281057; anti tag coimmunoprecipitation, kidney cell line, PMID 14739303
TICAM1 physically interacts with MAVS (physical interaction). anti bait coimmunoprecipitation, kidney cell line, PMID 16153868
TICAM1 physically interacts with PIK3CA (physical interaction). anti tag coimmunoprecipitation, kidney cell line, PMID 15940673
TICAM1 physically interacts with RIPK1 (physical interaction). anti tag coimmunoprecipitation, kidney cell line, PMID 16281057; coimmunoprecipitation, kidney cell line, PMID 15814722; fluorescent resonance energy transfer, kidney cell line, PMID 17982077
TICAM1 physically interacts with RIPK2 (physical interaction). coimmunoprecipitation, kidney cell line, PMID 15814722
TICAM1 physically interacts with SARM1 (physical interaction). coimmunoprecipitation, mononuclear cell, peripheral blood, PMID 16964262; anti tag coimmunoprecipitation, kidney cell line, PMID 16964262; two hybrid, PMID 16964262
TICAM1 physically interacts with TANK (physical interaction). anti tag coimmunoprecipitation, kidney cell line, PMID 17327220
TICAM1 physically interacts with TBK1 (physical interaction). anti tag coimmunoprecipitation, kidney cell line, PMID 14739303; anti tag coimmunoprecipitation, kidney cell line, PMID 14530355; anti tag coimmunoprecipitation, kidney cell line, PMID 16281057; coimmunoprecipitation, PMID 14530355
TICAM1 physically interacts with TLR2 (physical interaction). anti tag coimmunoprecipitation, kidney cell line, PMID 12471095
TICAM1 physically interacts with TLR3 (physical interaction). two hybrid, PMID 14519765; anti tag coimmunoprecipitation, kidney cell line, PMID 14982987; anti tag coimmunoprecipitation, kidney cell line, PMID 12471095; two hybrid, PMID 12539043; anti tag coimmunoprecipitation, kidney cell line, PMID 12539043
TICAM1 physically interacts with TLR4 (physical interaction). anti tag coimmunoprecipitation, kidney cell line, PMID 14519765
TICAM1 physically interacts with TMED7 (physical interaction). anti tag coimmunoprecipitation, kidney cell line, PMID 12721283; two hybrid, PMID 14519765
TICAM1 physically interacts with TNFAIP3 (physical interaction). coimmunoprecipitation, kidney cell line, PMID 15474016
TICAM1 physically interacts with TRAF1 (physical interaction). anti tag coimmunoprecipitation, kidney cell line, PMID 16323247; two hybrid, PMID 16323247; two hybrid, PMID 19795416
TICAM1 physically interacts with TRAF3 (physical interaction). anti tag coimmunoprecipitation, kidney cell line, PMID 16306936; anti tag coimmunoprecipitation, kidney cell line, PMID 17327220
TICAM1 physically interacts with TRAF4 (physical interaction). anti tag coimmunoprecipitation, kidney cell line, PMID 16052631
TICAM1 physically interacts with TRAF6 (physical interaction). anti tag coimmunoprecipitation, kidney cell line, PMID 14530355; two hybrid, PMID 14530355; anti tag coimmunoprecipitation, kidney cell line, PMID 14982987; anti tag coimmunoprecipitation, kidney cell line, PMID 14739303; anti tag coimmunoprecipitation, kidney cell line, PMID 16281057; two hybrid, PMID 20047764; two hybrid, PMID 19795416; coimmunoprecipitation, PMID 15474016
TICAM2 interacts with TICAM1 (physical association). affinity chromatography technology, PMID 12721283; anti tag coimmunoprecipitation, epithelial cell, embryonic kidney cell line, PMID 24255114; two hybrid, PMID 24255114
TRAF3 interacts with TICAM1 (physical association). anti tag coimmunoprecipitation, kidney cell line, PMID 18450748; anti tag coimmunoprecipitation, epithelial cell, embryonic kidney cell line, PMID 20418377; affinity chromatography technology, PMID 14982987; affinity chromatography technology, PMID 24577058
UBQLN1 interacts with TICAM1 (physical association). anti tag coimmunoprecipitation, epithelial cell, embryonic kidney cell line, PMID 21695056; affinity chromatography technology, PMID 21695056